SIN3B (SIN3 transcription regulator family member B)
Homo sapiens, CollecTRI2

Regulator class: transcription cofactor
Content: signed links from curated resources and from text mining of abstracts (ExTRI2); counts in brackets are statements of an increase or a decrease

Activated targets (2):
- ITGAV (integrin subunit alpha V): ExTRI2 (3 up, 0 down); PMID 30215728
- MDC1 (mediator of DNA damage checkpoint 1): ExTRI2; PMID 37314748

Repressed targets (8):
- MXD4 (MAX dimerization protein 4): ExTRI2 (3 up, 1 down); PMID 22895069
- MXD1 (MAX dimerization protein 1): ExTRI2; PMID 22895069
- SIN3A (SIN3 transcription regulator family member A): ExTRI2; PMID 22895069
- MYC (MYC proto-oncogene, bHLH transcription factor): ExTRI2 (0 up, 5 down); PMID 24951594, 22895069, 9139821
- MAP3K5 (mitogen-activated protein kinase kinase kinase 5): ExTRI2; PMID 22895069
- BIRC3 (baculoviral IAP repeat containing 3): ExTRI2; PMID 22895069
- COL1A2 (collagen type I alpha 2 chain): ExTRI2 (0 up, 3 down); PMID 24709079
- TRAF2 (TNF receptor associated factor 2): ExTRI2; PMID 22895069

Targets with no sign in the literature, given a positive sign by the database's default rules (4):
- CDK4 (cyclin dependent kinase 4): IntAct; PMID 24951594
- MXI1 (MAX interactor 1, dimerization protein): ExTRI2; PMID 7889570
- NUCLEOLIN (nucleolin multifunctional protein): IntAct; PMID 24951594
- SRD5A1 (steroid 5 alpha-reductase 1): IntAct; PMID 24951594
